# Vitamin B12 import ATP-binding protein BtuD (btuD, b1709, UniProt P06611); also called Vitamin B12-transporting ATPase

Organism: Escherichia coli K-12 MG1655
EC: 7.6.2.8
Location: Cell inner membrane; Peripheral membrane protein
General function: Involved in nucleotide binding
Specific function: Part of the ABC transporter complex BtuCDF involved in vitamin B12 import. Responsible for energy coupling to the transport system

## Reactions
ADP + Phosphate + 4 Hydrogen ion + Heme + Nickel(2+) + Iron chelate + Taurine + Molybdate + Magnesium + Fe3+ + Potassium + Polyamine + vitamin B12 + Sulfate + glycerol-3-phosphate + Phosphonate + D-Maltose <=> Adenosine triphosphate + 3 Hydrogen ion + Water (R00086; PMID 21988831)
Cobinamide + Adenosine triphosphate + Water => Adenosine diphosphate + Phosphate + Hydrogen ion + Cobinamide + ADP
Cyanocobalamin + Adenosine triphosphate + Water => Adenosine diphosphate + Phosphate + Hydrogen ion + Cyanocobalamin + ADP
Adenosine triphosphate + Water + vitamin B12(Out) => ADP + Inorganic phosphate + vitamin B12(In)

## Pathways
adenosylcobalamin salvage from cobinamide (PW001884)

## Metabolites
Adenosine triphosphate; Adenosylcobalamin; ADP; Cob(I)alamin; Cobinamide; Cyanocobalamin; Hydrogen ion; Inorganic phosphate; Phosphate; Water

## Gene Ontology
Function: adenyl nucleotide binding; adenyl ribonucleotide binding; ATP binding; ATPase activity; binding; catalytic activity; hydrolase activity; hydrolase activity, acting on acid anhydrides; hydrolase activity, acting on acid anhydrides, in phosphorus-containing anhydrides; nucleoside binding; nucleoside-triphosphatase activity; nucleotide binding; purine nucleoside binding; pyrophosphatase activity

## References
PMID 9097039, PMID 9278503, PMID 3528129, PMID 16738553, PMID 12004122